TKTL2 (Homo sapiens): relations recorded in KEGG
The pairs below are inferred automatically from reactions and complexes. Any citations are for those, not for the pair itself.

TKTL2 catalyses a step that follows the step catalysed by ADPRM; NUDT5 [PMID 10567213, 10722730, 12717453, 27257257]; NUDT9; PFKFB4.